degU regulon
Bacillus subtilis 168, SubtiWiki

two-component response regulator

Regulator gene: two-component response regulator
Function: regulation of degradative enzymes, genetic competence, and other adaptive responses
Locus: BSU_35490

Activated targets (57):
- comK (BSU_10420), competence transcription factor (CTF)
- bpr (BSU_15300), bacillopeptidase F
Operon comFA-comFB-comFC-yvyF-flgM-flgN-flgK-flgL-yviE-fliW-csrA
  - comFA (BSU_35470), ATP-binding protein
  - comFB (BSU_35460), negative effector of motility
  - comFC (BSU_35450), ssDNA-binding protein
  - yvyF (BSU_35440), unknown
  - flgM (BSU_35430), anti-SigD
  - flgN (BSU_35420), flagellar filament assembly protein
  - flgK (BSU_35410), flagellar hook-filament junction proteins
  - flgL (BSU_35400), flagellar hook-filament junction proteins
  - yviE (BSU_35390), unknown
  - fliW (BSU_35380), flagellar assembly factor, CsrA antagonist
  - csrA (BSU_35370), RNA chaperone, motility regulator
Operon capB-capC-capA-capE
  - capB (BSU_35900), poly-gamma-glutamate synthetase
  - capC (BSU_35890), unknown
  - capA (BSU_35880), gamma-polyglutamate transporter
  - capE (BSU_35870), unknown
Operon degS-degU
  - degS (BSU_35500), two-component sensor kinase
  - degU (BSU_35490), two-component response regulator
Operon swrAA/2-minJ
  - swrAA/2 (BSU_35239), swarming motility protein
  - minJ (BSU_35220), topological determinant of cell division
Operon tkmA-ptkA-ptpZ-ugd
  - tkmA (BSU_36260), modulator of PtkA activity
  - ptkA (BSU_36250), protein tyrosine kinase
  - ptpZ (BSU_36240), phosphotyrosine protein phosphatase, antagonist to PtkA
  - ugd (BSU_36230), UDP-glucose dehydrogenase
- sipT (BSU_14410), signal peptidase I
- yveA (BSU_34470), similar to aspartate/ glutamate transporter
Operon yvcA-yvcB-yvzA
  - yvcA (BSU_34850), lipoprotein
  - yvcB (BSU_34840), unknown
  - yvzA (BSU_34830), unknown
- aprE (BSU_10300), extracellular alkaline serine protease (subtilisin E)
Operon sacB-levB
  - sacB (BSU_34450), levansucrase
  - levB (BSU_34460), endolevanase
- ycdA (BSU_02780), lipoprotein
- epr (BSU_38400), minor extracellular serine protease
- nprB (BSU_11100), extracellular neutral protease B
Operon sacX-sacY
  - sacX (BSU_38410), sucrose-specific PTS permease, EIIBC component
  - sacY (BSU_38420), transcriptional antiterminator
Operon yukE-yukD-essB-yukB-yueB-yueC-yueD
  - yukE (BSU_31910), LXG domain toxin delivery factor
  - yukD (BSU_31900), ubiquitin-like protein, part of the type VII protein secretion system, putative bacteriocin
  - essB (BSU_31890), membrane pseudokinase-like protein, part of the type VII protein secretion system
  - yukB (BSU_31875), membrane FtsK/SpoIIIE-like ATPase, central channel component of the type VII protein secretion system
  - yueB (BSU_31860), part of the type VII protein secretion system, receptor for phage SPPI
  - yueC (BSU_31850), part of the type VII protein secretion system
  - yueD (BSU_31840), unknown
Operon swrA-swrAA/2
  - swrA (BSU_35230), swarming motility protein
- bslA (BSU_31080), biofilm surface layer, inhibitor of KinA autophosphorylation
- degQ (BSU_31720), pleiotropic regulator
Operon yfjA-yfjB-yfjC-yfjD-yfjE-yfjF
  - yfjA (BSU_08170), putative chaperone support the YfjB-YfjC toxin: transcription activation
  - yfjB (BSU_08160), part of the YfjB-YfjC toxin: transcription activation
  - yfjC (BSU_08150), chaperone component of the the YfjB-YfjC toxin 37122534: transcription activation
  - yfjD (BSU_08140), antitoxin: transcription activation
  - yfjE (BSU_08130), unknown: transcription activation
  - yfjF (BSU_08120), unknown: transcription activation
- yitM (BSU_11040), biofilm toxin
- yitO (BSU_11055), unknown
- yitP (BSU_11070), unknown

Repressed targets (37):
Operon ylxF-fliK-flgD-flgE-swrD-fliL-fliM-fliY-cheY-fliO-fliP-fliQ-fliR-flhB-flhA-flhF-flhG-cheB-cheA-cheW-cheC-cheD-sigD-swrB
  - ylxF (BSU_16260), unknown
  - fliK (BSU_16270), flagellar hook-length control
  - flgD (BSU_16280), flagellar hook cap
  - flgE (BSU_16290), flagellar hook protein
  - swrD (BSU_16299), swarming protein
  - fliL (BSU_16300), flagellar protein required for flagellar formation, membrane protein
  - fliM (BSU_16310), flagellar C ring protein
  - fliY (BSU_16320), flagellar C ring protein
  - cheY (BSU_16330), two-component response regulator
  - fliO (BSU_16340), part of the type III CORE export apparatus
  - fliP (BSU_16350), part of the type III CORE export apparatus
  - fliQ (BSU_16360), part of the type III CORE export apparatus
  - fliR (BSU_16370), part of the type III CORE export apparatus
  - flhB (BSU_16380), part of the type III CORE export apparatus
  - flhA (BSU_16390), part of the type III CORE export apparatus
  - flhF (BSU_16400), signal recognition particle-like GTPase
  - flhG (BSU_16410), GTPase activating protein
  - cheB (BSU_16420), MCP-glutamate methylesterase / two-component response regulator-like
  - cheA (BSU_16430), two-component sensor kinase
  - cheW (BSU_16440), CheA modulator
  - cheC (BSU_16450), CheY-P phosphatase
  - cheD (BSU_16460), protein deaminase, CheC activity modulator
  - sigD (BSU_16470), RNA polymerase sigma factor SigD
  - swrB (BSU_16480), unknown
- rqcH (BSU_15640), ribosome-associated protein quality control factor
Operon flgB-flgC-fliE-fliF-fliG-fliH-fliI-fliJ-ylxF-fliK-flgD-flgE-swrD-fliL-fliM-fliY-cheY-fliO-fliP-fliQ-fliR-flhB-flhA-flhF-flhG-cheB-cheA-cheW-cheC-cheD-sigD-swrB
  - flgB (BSU_16180), flagellar basal-body rod protein
  - flgC (BSU_16190), flagellar basal-body rod protein
  - fliE (BSU_16200), flagellar hook-basal body protein
  - fliF (BSU_16210), flagellar basal-body M-ring protein
  - fliG (BSU_16220), flagellar C ring protein
  - fliH (BSU_16230), flagellar assembly protein
  - fliI (BSU_16240), flagellar-specific ATPase
  - fliJ (BSU_16250), flagellar protein required for formation of basal body
- yxjI (BSU_38940), unknown
Operon yxjJ-yxjI
  - yxjJ (BSU_38930), unknown
Operon wapA-wapI
  - wapA (BSU_39230), cell wall-associated protein precursor
  - wapI (BSU_39220), immunity protein
